dimeric 9-hydroxyrubrofusarin (cpd32837) in ModelSEED biochemistry

formula C30H20O12, charge -2, mass 574.497; SMILES COc1c(-c2c(OC)c(O)c3cc4oc(C)cc(=O)c4c([O-])c3c2O)c(O)c2c([O-])c3c(=O)cc(C)oc3cc2c1O; InChIKey LCBFEFFRVRCIQU-UHFFFAOYSA-L

MetaCyc CPD-18244

Formed in:
- O2 + NADH-P-OR-NOP + 2 9-hydroxyrubrofusarin <=> 2 H2O + H+ + NAD-P-OR-NOP + dimeric 9-hydroxyrubrofusarin (rxn47465)
Consumed in:
- 2 NAD-P-OR-NOP + dimeric 9-hydroxyrubrofusarin <=> 2 H+ + 2 NADH-P-OR-NOP + 5-hydroxy-7-(5-hydroxy-8-methoxy-2-methyl-4,6,9-trioxobenzo[g]chromen-7-yl)-8-methoxy-2-methylbenzo[g]chromene-4,6,9-trione (rxn42105)